MNXR165239: reaction in the MetaNetX namespace

Reaction: L-alanine (MNXM1105732) + a tRNAPro (MNXM90667) = an L-alanyl-[tRNAPro] (MNXM162942) + H2O (WATER)
Not balanced or not checked.
Compounds:
- L-alanine (MNXM1105732; chebi:57972), C3H7NO2, charge 0, SMILES C[C@H]([NH3+])C(=O)[O-]
- a tRNAPro (MNXM90667; metacycM:PRO-tRNAs), C28H34N11O21P3*, charge -3, SMILES [*]OP(=O)([O-])OC[C@H]1O[C@@H](N2C=CC(N)=NC2=O)[C@H](O)[C@@H]1OP(=O)([O-])OC[C@H]1O[C@@H](N2C=CC(N)=NC2=O)[C@H](O)[C@@H]1OP(=O)([O-])OC[C@H]1O[C@@H](N2C=NC3=C(N)N=CN=C32)[C@H](O)[C@@H]1O
- an L-alanyl-[tRNAPro] (MNXM162942; metacycM:Ala-tRNA-Pro), C31H40N12O22P3*, charge -2, SMILES [*]OP(=O)([O-])OC[C@H]1O[C@@H](N2C=CC(N)=NC2=O)[C@H](O)[C@@H]1OP(=O)([O-])OC[C@H]1O[C@@H](N2C=CC(N)=NC2=O)[C@H](O)[C@@H]1OP(=O)([O-])OC[C@H]1O[C@@H](N2C=NC3=C(N)N=CN=C32)[C@H](OC(=O)[C@H](C)[NH3+])[C@@H]1O
- H2O (WATER; mnx:WATER), H2O, charge 0, SMILES [H]O[H]
EC numbers: 3.1.1.M26

The same reaction in each source database:
- MetaCyc RXN-21072: an L-alanyl-[tRNAPro] + H2O => a tRNAPro + L-alanine + H+
